D-ribose degradation in Staphylococcus aureus (strain NCTC 8325 / PS 47)

Class: Carbohydrate metabolism

Sub-pathway: D-ribose 5-phosphate from beta-D-ribopyranose
Step 1 of 2: D-ribose pyranase, gene rbsD (SAOUHSC_00240), UniProt Q2G1A5, EC 5.4.99.62
  beta-D-ribopyranose = beta-D-ribofuranose [RHEA:25432]
  Location: Cytoplasm
  Function: Catalyzes the interconversion of beta-pyran and beta-furan forms of D-ribose.
  Evidence for the pathway: by sequence model
